O(6)-benzylguanine
organism not stated, Comparative Toxicogenomics Database, MeSH C064976

O(6)-benzylguanine results in decreased activity of protein:
- MGMT (PMID 11751525)

Interactions in context:
- [MGMT protein mutant form co-treated with ABCB1 protein] results in decreased susceptibility to [Carmustine co-treated with O(6)-benzylguanine] (PMID 16733832)
- [MGMT protein mutant form co-treated with ABCC1 protein] results in decreased susceptibility to [Carmustine co-treated with O(6)-benzylguanine] (PMID 16733832)
- CYP1A2 protein affects the oxidation of O(6)-benzylguanine (PMID 11751525)
- MGMT protein mutant form results in decreased susceptibility to [Carmustine co-treated with O(6)-benzylguanine] (PMID 16733832)
- MGMT protein results in decreased susceptibility to [O(6)-benzylguanine co-treated with Carmustine] (PMID 15494421)
- MGMT protein results in decreased susceptibility to [O(6)-benzylguanine co-treated with Temozolomide] (PMID 15494421)
- MGMT results in decreased susceptibility to O(6)-benzylguanine (PMID 19048410)
- [O(6)-benzylguanine results in decreased activity of MGMT protein] which results in increased susceptibility to Carmustine (PMID 21955333)
